Type: protein
Organism: Homo sapiens

Curated causal relations that act on it:
- EXT1 (Exostosin-1) up-regulates the activity of [this protein] (indirect).
  Evidence (PMID 24860992; Homo sapiens): Decreased Ext1 was shown to reduce the level of Wnt8 and BMP4 signaling and disrupt ventral-specific gene expression. Ext1 function is required for maintenance of normal levels of BMP and wnt, as well as their target genes. In addition, expression of xbra and the establishment of ventral mesoderm depend upon normal levels of Ext1. These findings suggest that ext1-dependent synthesis of HSPG is critical for wnt and BMP signaling, mesodermal identity, and ventral pattern.
- SOSTDC1 (Sclerostin domain-containing protein 1) down-regulates the activity of [this protein] (indirect).
  Evidence (PMID 21113658; Homo sapiens, MDA-MB-231 cell): For example, SOSTDC1 decreases Wnt signaling by impeding the binding of Wnt8 to the LRP6 receptor
- FRZB (Secreted frizzled-related protein 3) down-regulates [this protein] by binding.
  Evidence (PMID 9326585; Homo sapiens, kidney): We and others demonstrated that fzb-1 blocks wnt-1 and xwnt-8 signaling in xenopus embryos,
- WIF1 (Wnt inhibitory factor 1) down-regulates [this protein] by binding.
  Evidence (PMID 10201374; Homo sapiens): Here we describe wnt-inhibitory factor-1 (wif-1), a secreted protein that binds to wnt proteins and inhibits their activities.

Regulated entity: WNT8A
Identifier: Q9H1J5
Protein name: Protein Wnt-8a